Manipulating the cGAS-STING Axis: advancing innovative strategies for osteosarcoma therapeutics
Manipulating the cGAS-STING Axis: advancing innovative strategies for osteosarcoma therapeutics. BingBing Li, et al. Front Immunol. 2025;16(NA). PMC11842356, F2

Effect of cGAS-STING signaling pathway in OS

Possible Homo sapiens genes, matched automatically to the figure's text: CGAS, TBK1, IRF3, CCL5, CXCL10, TNF
